Organism: Sinorhizobium fredii (strain NBRC 101917 / NGR234)

Sub-pathway: (R)-pantoate from 3-methyl-2-oxobutanoate
Step 1 of 2: 3-methyl-2-oxobutanoate hydroxymethyltransferase, gene panB (NGR_c20940), UniProt C3MEL6, EC 2.1.2.11
  (6R)-5,10-methylene-5,6,7,8-tetrahydrofolate + 3-methyl-2-oxobutanoate + H2O = 2-dehydropantoate + (6S)-5,6,7,8-tetrahydrofolate [RHEA:11824]
  Cofactors: Mg(2+)
  Location: Cytoplasm
  Function: Catalyzes the reversible reaction in which hydroxymethyl group from 5,10-methylenetetrahydrofolate is transferred onto alpha-ketoisovalerate to form ketopantoate.
  Evidence for the pathway: by sequence model

Sub-pathway: (R)-pantothenate from (R)-pantoate and beta-alanine
Step 1 of 1: Pantothenate synthetase, gene panC (NGR_c20950), UniProt C3MEL7, EC 6.3.2.1
  (R)-pantoate + beta-alanine + ATP = (R)-pantothenate + AMP + diphosphate + H(+) [RHEA:10912]
  Location: Cytoplasm
  Evidence for the pathway: by sequence model

Pathway: (R)-pantothenate biosynthesis (cofactor biosynthesis) in Sinorhizobium fredii (strain NBRC 101917 / NGR234).
